# EPHB2
Organism: Homo sapiens
Protein name: Ephrin type-B receptor 2

Ligands in cell-cell communication lists:
- EFNB1 (Ephrin-B1): listed by Baccin 2019 (via LIANA), CellCall (via LIANA), CellChatDB (via LIANA), CellChatDB v2, CellPhoneDB (via LIANA), CellPhoneDB v5, CellTalkDB, Cellinker (via LIANA), ConnectomeDB2025, EMBRACE (via LIANA), HPMR (via LIANA), ICELLNET (via LIANA), ICELLNET v2, LIANA consensus, LRdb, NicheNet v1, NicheNet v2, OmniPath ligrecextra, Pavlicev 2017, Ramilowski 2015, Raredon 2019, connectomeDB2020, iTALK; EPHB signalling; cell-cell contact; Signaling by Ephrin; ligand-receptor; Growth factor: Ephrins; plasma membrane ligand; literature supported; stimulation; Ephrins; PMID 15114347, 24003208, 11114742, 9330863, 8878483, 22568954, 29059157, 23331499, 9576626
- EFNB2 (Ephrin-B2): listed by Baccin 2019 (via LIANA), CellCall (via LIANA), CellChatDB (via LIANA), CellChatDB v2, CellPhoneDB v5, CellTalkDB, Cellinker (via LIANA), ConnectomeDB2025, EMBRACE (via LIANA), ICELLNET v2, LIANA consensus, LRdb, NicheNet v1, NicheNet v2, OmniPath ligrecextra, Pavlicev 2017, Ramilowski 2015, Raredon 2019, connectomeDB2020, iTALK; EPHB signalling; cell-cell contact; Signaling by Ephrin; ligand-receptor; Growth factor: Ephrins; plasma membrane ligand; inferred from the human pair; literature supported; stimulation; Ephrins; PMID 15114347, 24003208, 9330863, 11780069, 18713744, 22568954, 11114742, 9267020, 28719605, 33961781, 23331499
- EFNA5 (Ephrin-A5): listed by Baccin 2019 (via LIANA), CellChatDB (via LIANA), CellChatDB v2, CellPhoneDB (via LIANA), CellPhoneDB v5, CellTalkDB, Cellinker (via LIANA), ConnectomeDB2025, EMBRACE (via LIANA), ICELLNET v2, LIANA consensus, LRdb, NicheNet v1, NicheNet v2, OmniPath ligrecextra, Ramilowski 2015, Raredon 2019, connectomeDB2020, iTALK; EPHA signalling; cell-cell contact; Signaling by Ephrin; ligand-receptor; Growth factor: Ephrins; plasma membrane ligand; inferred from the human pair; literature supported; stimulation; Ephrins; PMID 15107857, 15114347, 24003208, 22568954
- EFNB3 (Ephrin-B3): listed by Baccin 2019 (via LIANA), CellCall (via LIANA), CellChatDB (via LIANA), CellChatDB v2, CellPhoneDB v5, CellTalkDB, Cellinker (via LIANA), ConnectomeDB2025, EMBRACE (via LIANA), ICELLNET v2, LIANA consensus, LRdb, NicheNet v1, NicheNet v2, OmniPath ligrecextra, Pavlicev 2017, Ramilowski 2015, connectomeDB2020, iTALK; EPHB signalling; cell-cell contact; Signaling by Ephrin; ligand-receptor; Growth factor: Ephrins; plasma membrane ligand; inferred from the human pair; literature supported; PMID 15114347, 24003208, 11114742, 9330863, 20410461, 22568954
- MMP9 (Matrix metalloproteinase-9): listed by Baccin 2019 (via LIANA), CellTalkDB, Cellinker (via LIANA), EMBRACE (via LIANA), LIANA consensus, LRdb, NicheNet v1, NicheNet v2, OmniPath ligrecextra, Ramilowski 2015, connectomeDB2020, iTALK; secreted ligand; literature supported; predicted; PMID 26198319, 32196115, 18713744
- VEGFA (Vascular endothelial growth factor A, long form): listed by Baccin 2019 (via LIANA), CellPhoneDB (via LIANA), CellTalkDB, EMBRACE (via LIANA), LIANA consensus, LRdb, NicheNet v1, OmniPath ligrecextra, Qiao 2014, Ramilowski 2015, iTALK; literature supported; predicted; growth factor; PMID 26198319, 32196115, 32103204, 17318185
- L1CAM (Neural cell adhesion molecule L1): listed by CellTalkDB, EMBRACE (via LIANA), LIANA consensus, LRdb, NicheNet v1, NicheNet v2, OmniPath ligrecextra, Ramilowski 2015, connectomeDB2020, iTALK; plasma membrane; secreted ligand; putative; predicted; PMID 32196115, 22579729
- AFDN (Afadin): listed by CellTalkDB, Cellinker (via LIANA), LIANA consensus, OmniPath ligrecextra, connectomeDB2020; plasma membrane ligand; PMID 9707552
- MLLT4: listed by LRdb, Ramilowski 2015, iTALK; literature supported; PMID 9707552
- EFNA1 (Ephrin-A1): listed by ConnectomeDB2025, NicheNet v1; inferred from the human pair; predicted; PMID 22568954
- EFNA2 (Ephrin-A2): listed by ConnectomeDB2025, NicheNet v1; inferred from the human pair; predicted; PMID 22568954
- EFNA3 (Ephrin-A3): listed by ConnectomeDB2025, NicheNet v1; inferred from the human pair; predicted; PMID 22568954
- EFNA4 (Ephrin-A4): listed by ConnectomeDB2025, NicheNet v1; inferred from the human pair; predicted; PMID 22568954
- 24-Epibrassinolide: listed by MetaLinksDB; metabolite binding; score 339
- ADP: listed by MetaLinksDB; metabolite binding; score 978
- EPHB2 (Ephrin type-B receptor 2): listed by ConnectomeDB2025; PMID 28747399
- EPHB6 (Ephrin type-B receptor 6): listed by ConnectomeDB2025; PMID 21737611
- Fumaric acid: listed by MetaLinksDB; metabolite binding; score 428
- L-2,4-diaminobutyric acid: listed by MetaLinksDB; metabolite binding; score 428
- Sulfate: listed by MetaLinksDB; metabolite binding; score 800
- beta-Sitostenone: listed by MetaLinksDB; metabolite binding; score 428